Reaction: (R)-glycerate + alpha-D-mannopyranose = (2R)-2-O-(alpha-D-mannosyl)-glycerate + H2O
Mass and charge balanced.

The same reaction in each source database:
- MetaCyc: 2-O-(alpha-D-mannosyl)-D-glycerate + H2O => D-glycerate + alpha-D-mannopyranose
- ModelSEED: H2O + alpha-Mannosylglycerate = Glycerate + alpha-D-Mannose

Names: mannosylglycerate hydrolase
EC numbers: 3.2.1.170 (mannosylglycerate hydrolase); 3.2.1.M20
Source identifiers: MetaCyc RXN-14900, ModelSEED rxn45883
MetaNetX MNXR119008
